VIP1 (SGD:S000004402)
Organism: Saccharomyces cerevisiae S288C
Type: Gene Ontology causal activity model

Annotated activities:
- VIP1 has diphosphoinositol pentakisphosphate kinase activity [direct assay: PMID 17412958]
- VIP1 has inositol bisdiphosphate tetrakisphosphate diphosphatase activity; part of intracellular phosphate ion homeostasis [direct assay, mutant phenotype: PMID 17412959, PMID 39966396]
- VIP1 has inositol hexakisphosphate 1-kinase activity [direct assay: PMID 18981179]
- VIP1 has inositol hexakisphosphate 3-kinase activity [direct assay: PMID 18981179]
- VIP1 has inositol hexakisphosphate 4-kinase activity [direct assay: PMID 17412958]
- VIP1 has inositol hexakisphosphate 6-kinase activity [direct assay: PMID 17412958]
- VIP1 has inositol-1-diphosphate-2,3,4,5,6-pentakisphosphate diphosphatase activity [direct assay: PMID 31436531]
- VIP1 has inositol-5-diphosphate-1,2,3,4,6-pentakisphosphate diphosphatase activity [direct assay: PMID 31436531]
- VIP1 acts in inositol phosphate biosynthetic process [direct assay: PMID 17412958]
Other statements:
- VIP1 (located in cytoplasm) [high throughput direct assay: PMID 14562095]